EC 6.3.2.32: coenzyme gamma-F420-2:alpha-L-glutamate ligase

Class: Ligases (EC 6.-.-.-) > Forming carbon-nitrogen bonds (EC 6.3.-.-) > Acid--amino-acid ligases (peptide synthases) (EC 6.3.2.-)
Reaction catalysed:
- oxidized coenzyme F420-2 + L-glutamate + ATP = oxidized coenzyme alpha-F420-3 + ADP + phosphate + H(+)
Rhea reactions: oxidized coenzyme F420-2 + L-glutamate + ATP = oxidized coenzyme alpha-F420-3 + ADP + phosphate + H(+) (RHEA:42332)
Comments:
- The enzyme caps the gamma-glutamyl tail of the hydride carrier coenzyme F420.
Cofactors recorded on its proteins: Mn(2+) (2)
Pathways recorded on its proteins:
- Cofactor biosynthesis; coenzyme F420 biosynthesis (2)

Swiss-Prot proteins (2 in 2 organisms):
- Methanocaldococcus jannaschii (strain ATCC 43067 / DSM 2661 / JAL-1 / JCM 10045 / NBRC 100440) (Methanococcus jannaschii): cofF (Q58407)
- Methanococcus maripaludis (strain DSM 14266 / JCM 13030 / NBRC 101832 / S2 / LL): cofF (Q6M0U8)
